Illustration of eukaryotic MMR system
Mismatch Repair Pathway, Genome Stability and Cancer. Nives Pećina-Šlaus, et al. Front Mol Biosci. 2020;7:122. PMC7332687, F1

Illustration of eukaryotic MMR system. MutSα (heterodimer MSH2-MSH6 predominant in human cells) or MutSβ (heterodimer starts DNA repair by recognizing and binding to mismatches). Other molecules are recruited to the complex, primarily MutLα (heterodimer MLH1-PMS2) but also proliferating cell nuclear antigen (PCNA) and replication factor C (RFC). The assembly will initiate endonuclease activity of PMS2 which makes single-strand breaks near the mismatch and opens exonuclease 1 (EXO1) entry sites leading to the final dissociation of the DNA lesion.
